Pathway: UMP biosynthesis via salvage pathway
Organism: Solidesulfovibrio magneticus (strain ATCC 700980 / DSM 13731 / RS-1) (Desulfovibrio magneticus)

Class: Pyrimidine metabolism

Sub-pathway: UMP from uracil
Step 1 of 1: Uracil phosphoribosyltransferase, gene upp (DMR_08390), UniProt C4XJX5, EC 2.4.2.9
  UMP + diphosphate = 5-phospho-alpha-D-ribose 1-diphosphate + uracil [RHEA:13017]
  Cofactors: Mg(2+)
  Regulation: Allosterically activated by GTP.
  Evidence for the pathway: by sequence model
